Automatic matches of the figure's words to Homo sapiens gene names (unchecked): GNAO1, GNAI1, GNAI2, GNAI3, GNAT1, GNAT2, GNAT3, GNAZ, GNAS, GNAL, GNAQ, GNA11, GNA14, GNA15, GNA12, GNA13, FZD4, NMUR1, LPAR3, LGR6, MRGPRX3, MRGPRX4, GPR151, OXER1, GPRC6A, MRGPRX1, VN1R17P, GPR166P, GRM1, GRM2, GRM3, GRM4, GRM5, GRM6, GRM7, GRM8, CASR, GABBR1, GABBR2, GPR156, GPR158, GPR179, GPRC5A, GPRC5B, GPRC5C, GPRC5D, ITK, SLC22A3, IKBKG, MMP1, MMP2, MMP3, MMP7, MMP8, MMP9, MMP10, MMP11, MMP12, MMP13, MMP14, MMP15, MMP16, MMP17, MMP19, MMP20, MMP21, MMP23B, MMP24, MMP25, MMP26, MMP27, MMP28

Caption: GPCR signaling induces EMT. This schematic illustrates the activation of a GPCR signaling pathway when bound to a ligand such as a chemokine. Both signal transduction pathways have the ability to induce EMT at a transcriptional level by activating genes such as Snail, Twist, and ZEB. GPCR signals that transcriptionally activate EMT genes are capable of recruiting TAMs to the tumor microenvironment. TAMs produce MMPs that allow these cells to invade and metastasize in the EMT process. Diacylglycerol (DAG); Inositol trisphosphate (IP3); Cyclic adenosine monophosphate (cAMP).
Paper: Role of Calcium Homeostasis in Modulating EMT in Cancer. Clark A. Jones, et al. Biomedicines. 2021 Sep;9(9):1200. PMC8471317, F2
Pathway figure: Calcium Homeostasis in Modulating EMT in Cancer
